sulotroban
Rattus norvegicus, Comparative Toxicogenomics Database, MeSH C040624

Effects on cell and tissue processes:
- sulotroban inhibits the reaction [15-Hydroxy-11 alpha,9 alpha-(epoxymethano)prosta-5,13-dienoic Acid results in increased vasoconstriction], in Blood Vessels (PMID 2790215)
